Nuclear mRNA Exporter (mRNA-E)
Organism: Homo sapiens
Source: TCDB, family

Members (14):
- ACIN1, CASC3, DCP1A, DDX39B, EIF4A3, MAGOH, NXF1, P13986, PNN, RBM8A, RNPS1, SAP18, SON, SRRM1